One subsystem of Koduru2022 - Lactococcus lactis subsp. lactis IL1403 (BioModels MODEL2210190010), a genome-scale metabolic model of Lactococcus lactis: 4 reactions and 4 genes.

1. glutathione peroxidase, EC 1.11.1.9
   2 Reduced_glutathione + Hydrogen_peroxide => Oxidized_glutathione + 2 H2O  (cytoplasm)
   Genes: COBRAProtein281 [L0198]

2. glutathione disulfide reductase, EC 1.8.1.7
   2 Reduced_glutathione + NADP+ <=> Oxidized_glutathione + H + Nicotinamide adenine dinucleotide phosphate reduced  (cytoplasm)
   Genes: COBRAProtein282 [L0197]

3. alanyl aminopeptidase (cys-gly), EC 3.4.11.2
   Cys-Gly + H2O => L_Cysteine + Glycine  (cytoplasm)
   Genes: COBRAProtein547 [L193909]

4. aminopeptidase (pro-gly)
   H2O + L-Prolinylglycine => Glycine + L_Proline  (cytoplasm)
   Genes: COBRAProtein622 [L102360]

Subsystem: Glutathione metabolism